2-Oxo-delta3-4,5,5-trimethylcyclopentenylacetate (cpd04415) in ModelSEED biochemistry

formula C10H13O3, charge -1, mass 181.0; SMILES CC1=CC(=O)[C@H](CC(=O)[O-])C1(C)C; InChIKey UJJNLVMCZZZXFW-ZETCQYMHSA-M

Synonyms: 2-Oxo-delta3-4,5,5-trimethylcyclopentenylacetic acid; 2-[(1R)-2,2,3-trimethyl-5-oxocyclopent-3-en-1-yl]acetate; 2-oxo-Delta(3)-4,5,5-trimethylcyclopentenylacetate; 2-oxo-delta3-4,5,5-trimethylcyclopentenylacetic acid; OTE; [(1R)-2,2,3-trimethyl-5-oxocyclopent-3-en-1-yl]acetate; [(1R)-2,2,3-Trimethyl-5-oxocyclopent-3-enyl]acetate; [(1R)-2,2,3-trimethyl-2-oxocyclopent-3-en-1-yl]acetate

KEGG C07159, C20271; MetaCyc CPD-866; ChEBI 64815

Formed in:
- 5-Oxo-1,2-campholide => H+ + 2-Oxo-delta3-4,5,5-trimethylcyclopentenylacetate (rxn20740)
Consumed in:
- ATP + CoA + 2-Oxo-delta3-4,5,5-trimethylcyclopentenylacetate <=> PPi + AMP + 2-Oxo-delta3-4,5,5-trimethylcyclopentenylacetyl-CoA (rxn20741, EC 6.2.1.-, 6.2.1.38)